Organism: Rattus norvegicus
Source: PhosphoSitePlus regulatory sites

Modified sites with a known effect (1):
- S120 phosphorylation: RVALRNDsYTLHKIL | domain Prot_ATP_ID_OB | function: protein degradation; molecular association, regulation; activity, inhibited; phosphorylation | process: neural plasticity; transcription, induced; cytoskeletal reorganization; transcription, inhibited; signaling pathway regulation | other binding: DNA (induced) | PMID 22496558; 22726833; 24009566; 35842713; 38124005

Protein: Psmc5 (proteasome 26S subunit, ATPase 5)
Protein type: Nuclear receptor co-regulator; Proteasome complex; Ubiquitin conjugating system
UniProt: P62198
